NEU1 (Homo sapiens): relations recorded in Recon X
Pathway Commons derived these pairs by rule from the database's reactions. Any PMIDs belong to those reactions, and may not test the pair.

NEU1 catalyses a step that follows the step catalysed by ARSA [PMID 39554, 1755850, 1794986, 1953646, 2111707, 2562955 and 7 more]; GUSB [PMID 39554, 1755850, 1794986, 1953646, 2111707, 3143362 and 9 more]; HEXA [PMID 39554, 1755850, 1794986, 1953646, 2111707, 3143362 and 10 more]; HEXB [PMID 39554, 1755850, 1794986, 1953646, 2111707, 3143362 and 10 more]; SGSH [PMID 39554, 1755850, 1794986, 1953646, 2111707, 3143362 and 9 more]; STS [PMID 39554, 1606923, 1755850, 1794986, 1953646, 2111707 and 10 more].
NEU1 catalyses a step that precedes the step catalysed by CTSA [PMID 39554, 1755850, 1794986, 1953646, 2111707, 3143362 and 6 more]; GALC [PMID 39554, 1755850, 1794986, 1953646, 2111707, 3143362 and 7 more]; GBA1 [PMID 39554, 1755850, 1794986, 1953646, 2111707, 3143362 and 8 more]; GLB1 [PMID 39554, 1755850, 1794986, 1953646, 2111707, 3143362 and 6 more]; HEXA [PMID 39554, 1755850, 1794986, 1953646, 2111707, 3143362 and 10 more]; HEXB [PMID 39554, 1755850, 1794986, 1953646, 2111707, 3143362 and 10 more]; SLC17A5 [PMID 39554, 1634229, 1755850, 1756715, 1794986, 1953646 and 19 more]; STS [PMID 39554, 1606923, 1755850, 1794986, 1953646, 2111707 and 10 more].
NEU1 controls consumption of lactose [PMID 39554, 1755850, 1794986, 1953646, 2111707, 3143362 and 6 more]; sulfate [PMID 39554, 1755850, 1794986, 1953646, 2111707, 3143362 and 6 more].
NEU1 controls production of D-galactopyranose [PMID 39554, 1755850, 1794986, 1953646, 2111707, 3143362 and 6 more]; D-glucopyranose [PMID 39554, 1755850, 1794986, 1953646, 2111707, 3143362 and 6 more]; D-glucosyl-N-acylsphingosine [PMID 39554, 1755850, 1794986, 1953646, 2111707, 3143362 and 6 more]; N-acetylneuraminate [PMID 39554, 1634229, 1755850, 1756715, 1794986, 1953646 and 14 more]; sulfate [PMID 39554, 1755850, 1794986, 1953646, 2111707, 3143362 and 6 more].
NEU1 is in a complex with GALNS [PMID 8910459]; GLB1 [PMID 8910459].